Metabolic map showing genes knocked out for the validation of final drug targets, including VV10567, VV10580, VV11175, VV11568, VV11644, VV11691, and VV11866
Integrative genome-scale metabolic analysis of Vibrio vulnificus for drug targeting and discovery. Hyun Uk Kim, et al. Mol Syst Biol. 2011;7:460-460. PMC3049409, F5

Metabolic map showing genes knocked out for the validation of final drug targets, including VV10567, VV10580, VV11175, VV11568, VV11644, VV11691, and VV11866. All disrupted genes, displayed as colored lines on the metabolic map, were essential. Red and green lines indicate no mutant constructed and insertion mutant created with low frequency, respectively. Five essential metabolites are represented with their structures. Multiple arrows indicate reactions not shown in the metabolic pathway. Metabolite abbreviations can be found in .
